N-(4-(2-(2-propylpyridin-4-yl)thiazol-4-yl)phenyl)methanesulfonamide
Homo sapiens, Comparative Toxicogenomics Database, MeSH C561240

N-(4-(2-(2-propylpyridin-4-yl)thiazol-4-yl)phenyl)methanesulfonamide results in decreased expression of mRNA:
- ACLY, HMGCR, HMGCS1, IDI1, INSIG1, LDLR, MVD, MVK, SCD (PMID 21561152)
